Curated chemical-gene interactions, Comparative Toxicogenomics Database
Organism: Mus musculus

The compound results in increased expression of mRNA:
- Cib3, Ciita, Cxcl1, Cxcl10, Cyp7a1, Dbp, Epha7, Eps8l1, Gabra3, Gpx2, Gsta1, Hspa1b, Inhbb, Kirrel1, Lrtm1, Mup5, Nqo1, Pde4b, Pira1, Pkia, Rasd1, Relb, Tgfb3, Tgtp1, Thrsp, Tlr2 (PMID 32417428)
- Cyp1a1, Cyp1a2 (PMID 31830554)

The compound results in decreased expression of mRNA:
- Acta2, Apcs, B3galt1, Derl3, Dnai1, Eif3j2, Fgf21, Lcn2, Mt1, Mt2, Nos1ap, Orm2, Saa1, Saa2, Sebox, Slc13a5 (PMID 32417428)

The compound results in increased expression of protein:
- Ahr (PMID 31830554)

Interactions in context:
- AHR protein affects the reaction [the compound results in increased expression of CYP1A1 mRNA] (PMID 31830554)
- AHR protein affects the reaction [the compound results in increased expression of CYP1A2 mRNA] (PMID 31830554)
- [the compound co-treated with Benzo(a)pyrene] results in increased expression of BCL2 mRNA (PMID 32417428)
- [the compound co-treated with Benzo(a)pyrene] results in increased expression of CD248 mRNA (PMID 32417428)
- [the compound co-treated with Benzo(a)pyrene] results in increased expression of CHRNA4 mRNA (PMID 32417428)
- [the compound co-treated with Benzo(a)pyrene] results in increased expression of CIART mRNA (PMID 32417428)
- [the compound co-treated with Benzo(a)pyrene] results in increased expression of CYP7A1 mRNA (PMID 32417428)
- [the compound co-treated with Benzo(a)pyrene] results in increased expression of DBP mRNA (PMID 32417428)
- [the compound co-treated with Benzo(a)pyrene] results in decreased expression of DERL3 mRNA (PMID 32417428)
- [the compound co-treated with Benzo(a)pyrene] results in decreased expression of DNAI1 mRNA (PMID 32417428)
- [the compound co-treated with Benzo(a)pyrene] results in decreased expression of DNAJC12 mRNA (PMID 32417428)
- [the compound co-treated with Benzo(a)pyrene] results in decreased expression of FGF21 mRNA (PMID 32417428)
- [the compound co-treated with Benzo(a)pyrene] results in increased expression of GSTA1 mRNA (PMID 32417428)
- [the compound co-treated with Benzo(a)pyrene] results in increased expression of HHIP mRNA (PMID 32417428)
- [the compound co-treated with Benzo(a)pyrene] results in decreased expression of LCN2 mRNA (PMID 32417428)
- [the compound co-treated with Benzo(a)pyrene] results in increased expression of LRTM1 mRNA (PMID 32417428)
- [the compound co-treated with Benzo(a)pyrene] results in increased expression of MSLN mRNA (PMID 32417428)
- [the compound co-treated with Benzo(a)pyrene] results in decreased expression of MT1 mRNA (PMID 32417428)
- [the compound co-treated with Benzo(a)pyrene] results in decreased expression of MT2 mRNA (PMID 32417428)
- [the compound co-treated with Benzo(a)pyrene] results in decreased expression of NOS1AP mRNA (PMID 32417428)
- [the compound co-treated with Benzo(a)pyrene] results in increased expression of PHF11C mRNA (PMID 32417428)
- [the compound co-treated with Benzo(a)pyrene] results in increased expression of RGS1 mRNA (PMID 32417428)
- [the compound co-treated with Benzo(a)pyrene] results in decreased expression of SAA1 mRNA (PMID 32417428)
- [the compound co-treated with Benzo(a)pyrene] results in decreased expression of SAA2 mRNA (PMID 32417428)
- [the compound co-treated with Benzo(a)pyrene] results in increased expression of SELL mRNA (PMID 32417428)
- [the compound co-treated with Benzo(a)pyrene] results in increased expression of TGTP1 mRNA (PMID 32417428)
- [the compound co-treated with Benzo(a)pyrene] results in increased expression of THRSP mRNA (PMID 32417428)

Effects on cell and tissue processes:
- the compound results in increased superoxide dismutase activity, in Plasma (PMID 32417428)

Compound: corannulene (MeSH C434863)
